MNXR99639: Fumarate reductase

Reaction: 2-demethylmenaquinone-8 + succinate = 2-demethylmenaquinol-8 + fumarate
Mass and charge balanced.
Compounds:
- 2-demethylmenaquinone-8 (MNXM2178; chebi:48455), C50H70O2, charge 0, SMILES CC(C)=CCC/C(C)=C/CC/C(C)=C/CC/C(C)=C/CC/C(C)=C/CC/C(C)=C/CC/C(C)=C/CC/C(C)=C/CC1=CC(=O)C2=CC=CC=C2C1=O
- succinate (MNXM25; chebi:30031), C4H4O4, charge -2, SMILES O=C([O-])CCC(=O)[O-]
- 2-demethylmenaquinol-8 (MNXM558; chebi:61873), C50H72O2, charge 0, SMILES CC(C)=CCC/C(C)=C/CC/C(C)=C/CC/C(C)=C/CC/C(C)=C/CC/C(C)=C/CC/C(C)=C/CC/C(C)=C/CC1=CC(O)=C2C=CC=CC2=C1O
- fumarate (MNXM737340; chebi:29806), C4H2O4, charge -2, SMILES O=C([O-])/C=C/C(=O)[O-]
EC numbers: 1.3.99.1 (Deleted entry)

The same reaction in each source database:
- BiGG FRD3 (Fumarate reductase): 2-Demethylmenaquinone 8 + Succinate = 2-Demethylmenaquinol 8 + Fumarate
- ModelSEED rxn08528 (fumarate reductase; FRD3): Fumarate + 2-Demethylmenaquinol 8 = Succinate + 2-Demethylmenaquinone 8
